Extrinsic pathway of apoptosis
Mechanisms of Human Immunodeficiency Virus-Associated Lymphocyte Regulated Cell Death. Ana C. Paim, et al. AIDS Res Hum Retroviruses.  February 2020;36(2):101-115. PMC7044792, F1

Extrinsic pathway of apoptosis. (A) FasL/Fas interaction leads to the activation of Fas-associated protein with death domain (FADD). FADD binds to the receptor death domain, c-FLIP, and sequentially activates caspase-8. The multiprotein complex formed by the receptor death domain, FADD, and caspase-8 is called the DISC. Conformational changes of activated caspase-8 result in activation of the effector downstream caspase-3 and caspase-7, which in turn leads to cleavage of vital cellular proteins, activation of DNase, and consequent cell death. (B) TNF/TNFR1 interaction leads to FADD recruitment as well as activation of a protein called TNFR1-associated death domain (TRADD). TRADD recruits RIPK1. When RIPK1 is deubiquitylated, the TNF pathway outcome is apoptosis. RIPK1 assembles in the cytosol with TRADD, FADD, procaspase-8, and a long isoform of c-FLIP generating autocatalytic cleavage and activation, releasing active caspase-8, and culminating in cell death. (C) TRADD by itself can also activate the mitochondrial (intrinsic pathway). In addition, the generated caspase-8 downstream to TRADD promotes proteolysis of BID, generating tBID, which can also engage the mitochondrial (intrinsic) pathway to amplify the apoptotic response. Effects of individual HIV proteins are annotated. TNF, tumor necrosis factor; HIV, human immunodeficiency virus; BID, BH3 interacting domain death agonist; tBID, truncated BID; c-FLIP, cellular FLICE (FADD-like interleukin-1 beta-converting enzyme)-inhibitory protein; DISC, death-inducing signaling complex; RIPK, receptor-interacting serine/threonine protein kinase.

Possible Homo sapiens genes, matched automatically to the figure's text: TNF, FADD, TRADD, BID
